App: innate immunity interactions
Curated in InnateDB. Organism: Mus musculus.

- Complex of 3 interactors (physical association). pull down, epithelial cell, embryonic kidney cell line, PMID 12893827
- Fos interacts with App (physical association; App dna). chromatin immunoprecipitation assay, neuroblast, neuroblastoma cell line, PMID 26510981
- Hdac3 interacts with App (physical association; App dna). chromatin immunoprecipitation assay, neuroblast, neuroblastoma cell line, PMID 26510981
- Jdp2 interacts with App (physical association; App dna). chromatin immunoprecipitation assay, neuroblast, neuroblastoma cell line, PMID 26510981
- Jun interacts with App (physical association; App dna). chromatin immunoprecipitation assay, neuroblast, neuroblastoma cell line, PMID 26510981
- Klc1 interacts with App (physical association). coimmunoprecipitation, PMID 12893827
- Mapk8ip1 interacts with App (physical association). coimmunoprecipitation, PMID 11517249; coimmunoprecipitation, Brain [cerebrum], PMID 11724784; coimmunoprecipitation, epithelial cell, embryonic kidney cell line, PMID 12893827
- Mapk8ip2 interacts with App (physical association). coimmunoprecipitation, epithelial cell, embryonic kidney cell line, PMID 12893827
- Pin1 physically interacts with App (physical interaction). gst pull down, neuroblastoma cell line, PMID 16554819
- Usf1 interacts with App (physical association; App dna). chromatin immunoprecipitation assay, neuroblast, neuroblastoma cell line, PMID 26510981
- Usf2 interacts with App (physical association; App dna). chromatin immunoprecipitation assay, neuroblast, neuroblastoma cell line, PMID 26510981